Rhabdomyosarcoma
Rhabdomyosarcoma. Stephen X. Skapek, et al. Nat Rev Dis Primers. ;5(1):1-1. PMC7456566, F3

Key processes of apoptosis, cell proliferation, cellular differentiation, and epigenetic homeostasis are deregulated by mutation or gene copy-number and/or gene expression alterations in fusion negative (FN) or fusion positive (FP) rhabdomyosarcoma (RMS). In FP RMS, chromosomal translocations result in PAX3–FOXO1 or PAX7–FOXO1 fusion genes. The aberrant PAX3–FOXO1 fusion protein can synergize with loss of p16 or p53 functionality that is associated with CDKN2A gene loss and/or promoter methylation and TP53 mutation. The stability and subcellular localization of the PAX3–FOXO1 protein is dependent on phosphorylation of specific sites and it works in a complex that can include BRD4. The PAX3-FOXO1 containing complex acts as pioneer factor and drives expression of other transcription factors such as MYCN and MYOD1 via super-enhancers that lead to reprogramming of the transcriptional and epigenetic landscape of tumors. The genes encoding MYCN and MYOD1 transcription factors may themselves be genetically amplified or mutated, likely contributing to RMS formation or progression in a subset of cases, respectively. The fusion protein also drives expression of specific receptor tyrosine kinases (RTKs). Overexpression and activating mutations of genes encoding the same RTKs, and mutation of genes encoding downstream signaling components, are seen in FN RMS. Together this leads to frequent activation of PI3K and RAS pathway signaling in FP and FN RMS, which likely contribute to disease pathogenesis by altering cell proliferation, apoptosis, and other metabolic pathways in ways that are not yet precisely defined. Next-generation DNA sequencing and other molecular genetics tools have demonstrated deleterious mutations in genes encoding certain proteins involved in RMS pathogenesis (*). Exactly how these pathways driven RMS pathogenesis is not clear.

Possible Homo sapiens genes, matched automatically to the figure's text: PDGFA, FGFR4, IGF1R, PDGFB, ERBB2, MTOR, CDKN2A, PLK1, CCND1, MDM2, MYCN, CDK4, MYOD1, FOXO1
